Organism: Escherichia coli K-12 MG1655
EC: 2.8.1.-
Location: Cytoplasm (Probable)
General function: Involved in sulfurtransferase activity
Specific function: Part of a sulfur-relay system required for 2-thiolation of 5-methylaminomethyl-2-thiouridine (mnm(5)s(2)U) at tRNA wobble positions. Accepts sulfur from tusA and transfers it in turn to tusE

Gene Ontology:
Component: cell part; cytoplasm; intracellular part
Function: catalytic activity; sulfurtransferase activity; transferase activity; transferase activity, transferring sulfur-containing groups
Process: cellular macromolecule metabolic process; macromolecule metabolic process; metabolic process; ncRNA metabolic process; RNA metabolic process; tRNA metabolic process; tRNA processing

References:
PMID 9278503, PMID 16738553, PMID 16387657, PMID 16472754

Protein: Sulfurtransferase tusD (tusD, b3345, UniProt P45532); also called tRNA 2-thiouridine synthesizing protein D